Organism: Homo sapiens
Source: Phospho.ELM

Substrates and sites (3):
- BACE1 (beta-secretase 1): S498 QQHDDFADDISLLK; PMID 11278841
- CDH1 (cadherin 1): S844 DYEGSGSEAASLSSLNSSESD; PMID 17353278
- PSEN2 (presenilin 2): S327 LPYDPEMEEDSYDSFGEPSYP; S330 DPEMEEDSYDSFGEPSYPEVF; PMID 9558331

Kinase or kinase group: CK1 delta
